Ortholog: protein wntless
KEGG ortholog K27258
Symbol: WLS

[Diseases]
- Zaki syndrome (H02638)

[Functional classification]
- KEGG Orthology (KO) > Brite Hierarchies > Protein families: genetic information processing > Membrane trafficking
- Membrane trafficking > Endosome - Golgi transport > Others > Others

[Genes in model organisms]
- Homo sapiens (human): WLS
- Mus musculus (house mouse): Wls
- Drosophila melanogaster (fruit fly): wls
- Caenorhabditis elegans (nematode): mig-14
- Rattus norvegicus (rat): Wls
- Danio rerio (zebrafish): wls

[Cross-references]
- GO: 0017147
- TC: 8.A.56.1.1 8.A.56.1.2

[References]
- Banziger C et al. Wntless, a conserved membrane protein dedicated to the secretion of Wnt proteins from signaling cells. Cell 125:509-22 (2006) PMID:16678095
